Events in order:
1. Key event: Activation, AhR [molecular level]
2. Key event: Altered gene expression, P53 dependent apoptosis pathway [molecular level]
3. Key event: Apoptosis [cellular level]
4. Adverse outcome: Decrease, Lung function [individual level]

Name: Aryl hydrocarbon receptor activation leading to impaired lung function through P53 toxicity pathway
Adverse outcome pathway 419, AOP-Wiki. Short name: AHR activation decreasing lung function via P53 tox path

Regulatory relevance (Decrease, Lung function):
Established regulatory guideline studies for inhalation toxicity focus on evident clinical signs of systemic toxicity, including death, or organ-specific toxicity following acute and (sub)chronic exposure respectively. In toxicological and safety pharmacological studies with airborne test items targeting the airways or the lungs as a whole, lung function is a relevant endpoint for the characterization of potential adverse events (OECD, 2018a; Hoymann, 2012). Hence, the AO “decreased lung function” is relevant for regulatory decision-making in the context of (sub)chronic exposure (OECD, 2018b; OECD, 2018c).
Regulatory relevance of the AO “decreased lung function” is evident when looking at the increased risk of diseases in humans following inhalation exposure, and because of its links to other comorbidities and mortality.
To aid diagnosis and monitoring of fibrosis, current recommendations include both the recording of potential environmental and occupational exposures as well as an assessment of lung function (Baumgartner et al., 2000). The latter typically confirms decreased lung function as demonstrated by a loss of lung volume. As the disease progresses, dyspnea and lung function worsen, and the prognosis is directly linked to the decline in FVC (Meltzer and Noble, 2008).
Chronic exposure to cigarette smoke and other combustion-derived particles results in the development of COPD. COPD is diagnosed on the basis of spirometry results as laid out in the ATS/ERS Task Force documents on the standardization of lung function tests and their interpretation (Pellegrino et al., 2005; Culver et al., 2017, Graham et al., 2019). Rapid rates of decline in the lung function parameter FEV1 are linked to higher risk of exacerbations, increased hospitalization and early death (Wise et al., 2006; Celli, 2010). Reduced FEV1 also poses a risk for serious cardiovascular events and mortality associated with cardiovascular disease (Sin et al., 2005; Lee et al., 2015).